Enzyme class EC 1.21.3.-: Oxidoreductases > Catalyzing the reaction X-H + Y-H = 'X-Y' > With oxygen as acceptor

Members:

- EC 1.21.3.1: isopenicillin-N synthase. N-[(5S)-5-amino-5-carboxypentanoyl]-L-cysteinyl-D-valine + O2 = isopenicillin N + 2 H2O
- EC 1.21.3.2: columbamine oxidase. 2 columbamine + O2 = 2 berberine + 2 H2O
- EC 1.21.3.3: reticuline oxidase. (S)-reticuline + O2 = (S)-scoulerine + H2O2 + H(+)
- EC 1.21.3.4: sulochrin oxidase [(+)-bisdechlorogeodin-forming]. 2 sulochrin + O2 + 2 H(+) = 2 (2S)-bisdechlorogeodin + 2 H2O
- EC 1.21.3.5: sulochrin oxidase [(-)-bisdechlorogeodin-forming]. 2 sulochrin + O2 + 2 H(+) = 2 (2R)-bisdechlorogeodin + 2 H2O
- EC 1.21.3.6: aureusidin synthase. (1) 2',4,4',6'-tetrahydroxychalcone 4'-O-beta-D-glucoside + O2 = aureusidin 6-O-beta-glucoside + H2O. (2) 2 2',3,4,4',6'-pentahydroxychalcone 4'-O-beta-D-glucoside + O2 + 2 H(+) = 2 aureusidin 6-O-beta-glucoside + 2 H2O. (3) 2',3,4,4',6'-pentahydroxychalcone 4'-O-beta-D-glucoside + O2 + H(+) = bracteatin 6-O-beta-glucoside + H2O
- EC 1.21.3.7: tetrahydrocannabinolic acid synthase. cannabigerolate + O2 = Delta(9)-tetrahydrocannabinolate + H2O2
- EC 1.21.3.8: cannabidiolic acid synthase. cannabigerolate + O2 = cannabidiolate + H2O2
- EC 1.21.3.9: Transferred entry: 1.21.98.2 (dichlorochromopyrrolate synthase)
- EC 1.21.3.10: hercynylcysteine S-oxide synthase. hercynine + L-cysteine + O2 = S-(hercyn-2-yl)-L-cysteine S-oxide + H2O
- EC 1.21.3.11: precondylocarpine acetate synthase. O-acetyl-15alpha-stemmadenine + O2 = precondylocarpine acetate + H2O2
